Pathway: L-leucine biosynthesis
Organism: Enterobacter sp. (strain 638)

Class: Amino-acid biosynthesis

Sub-pathway: L-leucine from 3-methyl-2-oxobutanoate
Step 1 of 4: 2-isopropylmalate synthase, gene leuA (Ent638_0622), UniProt A4W6H9, EC 2.3.3.13
  3-methyl-2-oxobutanoate + acetyl-CoA + H2O = (2S)-2-isopropylmalate + CoA + H(+) [RHEA:21524]
  Cofactors: Mn(2+)
  Location: Cytoplasm
  Evidence for the pathway: by sequence model
Step 2 of 4: 3-isopropylmalate dehydratase large subunit, gene leuC (Ent638_0620), UniProt A4W6H7, EC 4.2.1.33
  (2R,3S)-3-isopropylmalate = (2S)-2-isopropylmalate [RHEA:32287]
  Cofactors: [4Fe-4S] cluster
  Evidence for the pathway: by sequence model
Step 2 of 4: 3-isopropylmalate dehydratase small subunit, gene leuD (Ent638_0619), UniProt A4W6H6, EC 4.2.1.33
  (2R,3S)-3-isopropylmalate = (2S)-2-isopropylmalate [RHEA:32287]
  Evidence for the pathway: by sequence model
